HGF
Organism: Homo sapiens
Identifier: P14210
Protein name: Hepatocyte growth factor

Regulation collected from pathway and interaction resources:
MET (Hepatocyte growth factor receptor) inhibits HGF [BioGRID, CellCall, Cui2007, DIP, HINT, HPRD, IntAct, Lit-BM-17, PhosphoPoint, SPIKE, Wang; PMID 1655405, 16537482, 17804794, 20624990, 15161915, 15167892, 17981115, 23882082, 24859116, 34210960, 8380735, 18495663, 1846706, 22897854, 19433454, 14685170, 17145710]
F11 (Coagulation factor XI) activates HGF [HPRD, SIGNOR; PMID 10962009, 12372819]
KLKB1 (Plasma kallikrein) activates HGF [HPRD, SIGNOR; PMID 10962009, 12372819]
HGFAC (Hepatocyte growth factor activator serine protease) activates HGF [HPRD, Wang; PMID 8631970]
HPN (Serine protease hepsin) activates HGF [HPRD, Wang; PMID 15792801]
PLAU (Urokinase-type plasminogen activator) activates HGF [HPRD, Wang; PMID 1334458]
SDC1 (Syndecan-1) activates HGF [HPRD, Wang; PMID 11830493]
TP53 (Cellular tumor antigen p53) activates HGF [SPIKE, Wang; PMID 18431400]
Signalling regulators without a cited paper, each activates HGF: ANGPT1, ANXA2, EZR, IL6, MST1, OSM, PLAUR, PPARG, PTGS2, PTPRJ, SLPI, SPSB1, VIL1 [Wang]; EGFR, IVNS1ABP, JUN, NFKB1, PTPN11, SHC2 [KEGG]; GAB1, GRB2 [KEGG, Wang]
Signalling regulators without a cited paper, each inhibits HGF: CBL, CD82, CDH1, CTNNA1, CTNNB1, CTNND1, IFNG, IL32, IL4, KRT5, MAPK1, MAPK3, PAK1, PLCG1, PRKCA, PRKCB, PRKCE, PRKCZ, PTEN, PTPN1, PTPN13, PTPN2, SRC, TGFB1 [Wang]
STAT3 (Signal transducer and activator of transcription 3) induces transcription of HGF [ExTRI, GEREDB, NTNU.Curated, SIGNOR, TRRUST, DoRothEA confidence D; PMID 11278729, 12168776, 14647442, 16407846, 17967179, 18835816, 23954444]
PPARG (Peroxisome proliferator-activated receptor gamma) induces transcription of HGF [ExTRI, NTNU.Curated; PMID 11292834, 16291834, 22472882, 24569592]
SP1 (Transcription factor Sp1) induces transcription of HGF [ExTRI, NTNU.Curated, SIGNOR, TRRUST, DoRothEA confidence D; PMID 12482909, 17967179, 9223667, 37973952]
TP53 (Cellular tumor antigen p53) induces transcription of HGF [DoRothEA-reviews, ExTRI, GEREDB, PAZAR, DoRothEA confidence A; PMID 17216187, 9023107, 18431400]
CEBPB (CCAAT/enhancer-binding protein beta) induces transcription of HGF [ExTRI, KEGG; PMID 9212164, 9315634]
FOSB+JUN complex induces transcription of HGF [ExTRI, NTNU.Curated; PMID 10713700]
FOSB+JUNB complex induces transcription of HGF [ExTRI, NTNU.Curated; PMID 10713700]
FOSB+JUND complex induces transcription of HGF [ExTRI, NTNU.Curated; PMID 10713700]
FOSL1+JUN complex induces transcription of HGF [ExTRI, NTNU.Curated; PMID 10713700]
FOSL1+JUNB complex induces transcription of HGF [ExTRI, NTNU.Curated; PMID 10713700]
FOSL1+JUND complex induces transcription of HGF [ExTRI, NTNU.Curated; PMID 10713700]
FOSL2+JUN complex induces transcription of HGF [ExTRI, NTNU.Curated; PMID 10713700]
FOSL2+JUNB complex induces transcription of HGF [ExTRI, NTNU.Curated; PMID 10713700]
FOSL2+JUND complex induces transcription of HGF [ExTRI, NTNU.Curated; PMID 10713700]
FOS+JUN complex induces transcription of HGF [ExTRI, NTNU.Curated; PMID 10713700]
FOS+JUNB complex induces transcription of HGF [ExTRI, NTNU.Curated; PMID 10713700]
FOS+JUND complex induces transcription of HGF [ExTRI, NTNU.Curated; PMID 10713700]
JUN complex induces transcription of HGF [ExTRI, NTNU.Curated; PMID 10713700]
JUN (Transcription factor Jun) induces transcription of HGF [KEGG, NTNU.Curated; PMID 10713700]
JUNB complex induces transcription of HGF [ExTRI, NTNU.Curated; PMID 10713700]
JUNB+JUND complex induces transcription of HGF [ExTRI, NTNU.Curated; PMID 10713700]
JUND complex induces transcription of HGF [ExTRI, NTNU.Curated; PMID 10713700]
JUN+JUNB complex induces transcription of HGF [ExTRI, NTNU.Curated; PMID 10713700]
JUN+JUND complex induces transcription of HGF [ExTRI, NTNU.Curated; PMID 10713700]
NFIA (Nuclear factor 1 A-type) represses transcription of HGF [NTNU.Curated, TFactS; PMID 10851080]
NFIC (Nuclear factor 1 C-type) induces transcription of HGF [HOCOMOCO, TRRUST, DoRothEA confidence C; PMID 10860846]
SMAD2 (SMAD family member 2) represses transcription of HGF [ExTRI, NTNU.Curated; PMID 20852387]
SMAD3 (SMAD family member 3) induces transcription of HGF [ExTRI, NTNU.Curated; PMID 20852387]
SMAD4 (SMAD family member 4) induces transcription of HGF [ExTRI, NTNU.Curated; PMID 20852387]
SP3 (Transcription factor Sp3) induces transcription of HGF [ExTRI, SIGNOR, TRRUST, DoRothEA confidence D; PMID 9223667]
TFAP2A (Transcription factor AP-2-alpha) represses transcription of HGF [ExTRI, HOCOMOCO, TRRUST, DoRothEA confidence A; PMID 10860846]
TMPRSS2 (Transmembrane protease serine 2) induces transcription of HGF [SIGNOR; PMID 25122198]
TWIST1 (Twist-related protein 1) induces transcription of HGF [SIGNOR; PMID 20646316]
USF1 (Upstream stimulatory factor 1) induces transcription of HGF [ExTRI, GEREDB, NTNU.Curated; PMID 10851080]
Transcription factors without a cited paper, each regulates transcription of HGF: FOS [KEGG, PAZAR, DoRothEA confidence D]
hsa-miR-26a-5p targets the mRNA of HGF [miRTarBase; PMID 28386375, 28393839]
hsa-miR-193a-5p targets the mRNA of HGF [miRTarBase; PMID 34094709]
hsa-miR-199a* targets the mRNA of HGF [miRTarBase; PMID 23657814]
hsa-miR-28-3p targets the mRNA of HGF [miRTarBase; PMID 34094709]
Small molecules without a cited paper, each acts on HGF: 126941, 25102847, 2733335, 5291, 5426 [CancerDrugsDB]
Cleavage at Arg424 by KLKB1 [SIGNOR; PMID 12372819]; F11 [SIGNOR; PMID 12372819]
Cleavage at Arg494 by KLKB1 [SIGNOR; PMID 12372819]; F11 [SIGNOR; PMID 12372819]
Binding partners, no direction known: HGF [DIP, HINT, HPRD, IntAct, Lit-BM-17; PMID 17804794, 20624990, 11597998, 12051906, 30090230, 34210960, 35905995, 9817840, 9886295, 22897854]; IRF5 [KEGG]; NFKB1 [KEGG]

Intercellular roles and location: extracellular, intracellular, ligand, secreted
SIGNOR pathways: GPCR_HCC; Hepatocellular Tumor; Prostate Cancer; Rhabdomyosarcoma
SignaLink pathways: Receptor tyrosine kinase